Organisms with evidence: Deinococcus radiodurans, Escherichia coli K-12 substr. MG1655, Synechocystis
Source: MetaCyc

Steps:
1. a glycerophosphodiester + H2O => an alcohol + sn-glycerol 3-phosphate + H+ (EC 3.1.4.46)
   enzyme: glycerophosphodiester phosphodiesterase [Escherichia coli], encoded by ugpQ (b3449); cofactors: Mg2+; located in cytosol
   enzyme: phosphatidylglycerol phospholipase C [Saccharomyces cerevisiae], encoded by PGC1 (YPL206C)
   enzyme: glycerophosphoryl diester phosphodiesterase [Escherichia coli], encoded by glpQ (b2239); cofactors: Ca2+; located in periplasm (sensu Gram-negative Bacteria)
   enzyme: glycerophosphodiesterase [Saccharomyces cerevisiae], encoded by GDE1 (YPL110C)
   enzyme: glycerophosphodiester phosphodiesterase [Homo sapiens], encoded by GDE1 (Q9NZC3); located in cytoplasm, plasma membrane (sensu Animalia)
2. an electron-transfer quinone [out] + sn-glycerol 3-phosphate => an electron-transfer quinol [out] + glycerone phosphate (EC 1.1.5.3)
   enzyme: glycerol-3-phosphate dehydrogenase [Homo sapiens], encoded by GPD2 (P43304); cofactors: FAD; activated by Ca2+ (allosteric)
   enzyme: glycerol-3-phosphate dehydrogenase [Arabidopsis thaliana], encoded by AT3g10370 (At3g10370)

Genes (6): ugpQ, PGC1, glpQ, GDE1, GPD2, AT3g10370

This is the pathway glycerophosphodiester degradation

Identifier: PWY-6952
Pathway class: Glycerol Degradation
Part of: glycerol and glycerophosphodiester degradation
Linked pathways: glycerone phosphate -> glycolysis I (from glucose 6-phosphate)
Expected taxonomic range: Archaea; Eukaryota; Bacteria
References: PMID 3286606, 340460, 1851953

Summary:
Escherichia coli K12 possesses two systems the salvage of glycerophosphoryl diesters, the Glp system and the Ugp system.

In the Glp system, the glpQ gene encodes a periplasmic glycerophosphoryl diester phosphodiesterase (periplasmic GDP) which hydrolyzes deacylated phospholipids to an alcohol and sn-glycerol 3-phosphate. The latter is then transported into the cell by the GlpT transporter. Periplasmic GDP is specific for the glycerophospho- moiety of the substrate, while the alcohol can be any one of several alcohols. This provides the cell with the capability of channeling a wide variety of glycerophosphodiesters into the glpQT-encoded dissimilatory system.

In the Ugp system the diesters are hydrolyzed during transport at the cytoplasmic side of the inner membrane to sn-glycerol 3-phosphate and an alcohol by a cytoplasmic GDP, an enzyme encoded by the ugpQ gene. The Ugp system is induced when the cells are starved for inorganic phospate, which is generates phosphate by the system [PMID 1851953].

In Escherichia coli sn-glycerol 3-phosphate can be further metabolized to glycerone phosphate by either of two membrane-bound enzymes, depending on the growth conditions. The presumed role of this process is the salvage of glycerol and glycerol phosphates generated by the breakdown of phospholipids and triacylglycerol. Under aerobic conditions, a homodimeric aerobic glycerol-3-P dehydrogenase (encoded by the glpD gene) is produced, which can accept either oxygen or nitrate as the electron acceptor [PMID 340460]. Under anaerobic conditions, a different glycerol-3-P dehydrogenase is preferentially expressed. This tri-heteromeric protein complex, which is encoded by the glpACB operon, channels the electrons from sn-glycerol 3-phosphate to either fumarate or nitrate [PMID 3286606].
